Pathway figure: Reconstructed B‐carotene module in the carotenoid synthesis pathway by metagenomics‐aided RACE in Yellow Sea.A
Paper: Raman‐activated cell sorting and metagenomic sequencing revealing carbon‐fixing bacteria in the ocean. Xiaoyan Jing, et al. Environ Microbiol. 2018 Jun;20(6):2241-2255. PMC6849569, F5

Caption: Reconstructed β‐carotene module in the carotenoid synthesis pathway by metagenomics‐aided RACE in Yellow Sea.A. Reconstructed beta‐carotene module in Synechococcus spp.B. Reconstructed beta‐carotene module in Pelagibacter spp. The known pathways were obtained from the KEGG database.Enzymes in red colour: found in mini‐metagenome guided shotgun data; with star markers: found in mini‐metagenomic data; in blue colour: not found in our data. [Colour figure can be viewed at http://wileyonlinelibrary.com]
